Relations of Homo sapiens MXRA7 in Comparative Toxicogenomics Database, through Pathway Commons
This database curates links between chemicals and genes. Its gene-to-gene pairs are inferred by rule, often only because both genes are linked to the same chemical, so the cited papers may not show a direct effect.

MXRA7 has its expression controlled by INS [PMID 28628672]; NOG [PMID 27188386].
MXRA7 has its state changed by ABCB1 [PMID 25728017, 28903495]; ALAD [PMID 16341691, 19515364, 20510440, 28903495, 30025905, 30081045]; ALDH2 [PMID 28212632, 28903495]; BACH1 [PMID 28903495, 36096218]; GCLM [PMID 25728017, 28903495]; GSTT1 [PMID 25728017, 28903495]; HECTD4 [PMID 28212632, 28903495]; MT2A [PMID 22005883, 28903495]; MYL2 [PMID 28212632, 28903495]; SLC11A2 [PMID 25483413, 28903495]; SLC4A7 [PMID 17687451, 28903495]; STIM1 [PMID 24953315, 28903495]; TRPC1 [PMID 24953315, 28903495]; VDR [PMID 19515364, 20692022, 23433214, 28903495].
MXRA7 is affected by 2,3-dimethoxynaphthalene-1,4-dione [PMID 17547211]; 2-methylcholine [PMID 21179406]; 3-isobutyl-1-methyl-7H-xanthine [PMID 28628672]; 4,4'-sulfonyldiphenol [PMID 34186270]; Aflatoxin B2 alpha [PMID 30157460]; Arsenic [PMID 25304211]; Arsenic Trioxide [PMID 17547211]; Bisphenol B [PMID 34186270]; CGP 52608 [PMID 28238834]; Copper [PMID 20971185]; FR900359 [PMID 37730182]; N-nitrosodimethylamine [PMID 17547211]; aflatoxin B1 [PMID 30157460]; all-trans-retinoic acid [PMID 33167477]; benzo[a]pyrene [PMID 21632981, 22228805, 30157460]; benzo[e]pyrene [PMID 30157460]; bis(2-ethylhexyl) phthalate [PMID 31163220]; bisphenol A [PMID 31601247, 34186270]; bisphenol F [PMID 28628672, 34186270]; caffeine [PMID 35688186]; coumarin [PMID 35688186]; coumestrol [PMID 19167446]; cyclosporin A [PMID 20106945, 21632981]; cytarabine [PMID 21198554]; dexamethasone [PMID 28628672].
MXRA7 is affected by dorsomorphin [PMID 27188386]; doxorubicin [PMID 29385562, 29803840]; entinostat [PMID 26272509, 27188386]; ethanol [PMID 29432896]; fulvestrant [PMID 31601247]; gallic acid [PMID 34408198]; genistein [PMID 20884965]; indometacin [PMID 28628672]; ivermectin [PMID 32959892]; lead(0) [PMID 28903495]; methapyrilene [PMID 30157460]; nickel atom [PMID 25583101]; panobinostat [PMID 26272509, 27188386]; temozolomide [PMID 31758290]; trichostatin A [PMID 26272509, 27188386, 28542535]; valproic acid [PMID 23179753, 27188386]; zoledronic acid [PMID 24714768].
MXRA7 is in a complex with RORA.